RAD51 (Homo sapiens): relations recorded in Comparative Toxicogenomics Database
Pathway Commons computed the links between genes from records about chemicals. Many just mean that two genes share a chemical or a treatment in the cited papers.

RAD51 changes the state of PARP1 [PMID 26397223].
RAD51 controls expression of CASP3 [PMID 27989139]; H2AX [PMID 27989139].
RAD51 has its expression controlled by GNAQ [PMID 26397223]; MAP2K1 [PMID 21810436]; MAP2K2 [PMID 21810436]; RAD50 [PMID 23548265]; TP53 [PMID 24525463, 27989139, 32905825, 36634904].
RAD51 has its state changed by GNAQ.
RAD51 is affected by (-)-epigallocatechin 3-gallate [PMID 22079256]; 17beta-estradiol [PMID 16474171, 18310284]; 2,3,7,8-tetrachlorodibenzodioxine [PMID 26159488]; 2-(2-amino-3-methoxyphenyl)chromen-4-one [PMID 24525463]; 4,4'-diisothiocyano-trans-stilbene-2,2'-disulfonic acid [PMID 23589568]; 5-aza-2'-deoxycytidine [PMID 17991895]; Arsenic [PMID 25304211]; CX-5461 [PMID 28211448]; Copper [PMID 20971185]; Dasatinib [PMID 20579391]; Enterolactone [PMID 19167446]; Gold [PMID 36057382]; N(alpha)-methyl-L-tryptophan [PMID 31054353]; N,N,N',N'-tetrakis(2-pyridylmethyl)ethylenediamine [PMID 12888634]; N,N-dimethylformamide [PMID 26387567]; N-benzyloxycarbonyl-L-leucyl-L-leucyl-L-leucinal [PMID 21810436]; Nonidet P-40 [PMID 26552463]; Resveratrol [PMID 15149879, 19167446, 23557933]; SB 203580 [PMID 22579953, 24525463]; U0126 [PMID 21810436]; acetylleucyl-leucyl-norleucinal [PMID 21810436]; acrylamide [PMID 32763439]; actinomycin D [PMID 27989139]; aflatoxin B1 [PMID 23630614, 25378103, 29445054]; all-trans-retinoic acid [PMID 31600526].
RAD51 is affected by anthra[1,9-cd]pyrazol-6(2H)-one [PMID 22579953]; benzene [PMID 18724895, 35963423]; benzo[a]pyrene [PMID 20064835, 20713471, 25612249, 30157460, 32234424, 32417428]; benzo[a]pyrene diol epoxide I [PMID 20382639]; benzo[e]pyrene [PMID 30157460]; biphenyl-4-amine [PMID 24857880, 32905825, 33847444]; bis(2-chloroethyl) sulfide [PMID 19778212, 20435105, 33491125]; bisphenol A [PMID 16474171, 22576693, 25181051, 29275510, 35667523]; bortezomib [PMID 21917757]; bromoacetate [PMID 19753638]; cadmium dichloride [PMID 12160620, 16799861]; calcitriol [PMID 21592394]; camptothecin [PMID 10344722, 24792648]; cannabidiol [PMID 36519830]; carbamazepine [PMID 24752500]; carmustine [PMID 15980968]; chlorambucil [PMID 10473103]; chromium(6+) [PMID 25173789, 27449664, 30690063, 33677506]; cisplatin [PMID 26723870, 27594783, 37802411]; copper(II) oxide [PMID 32285662]; copper(II) sulfate [PMID 19549813]; coumestrol [PMID 19167446]; crocidolite asbestos [PMID 29523930]; curcumin [PMID 21810436]; cyclosporin A [PMID 25562108].
RAD51 is affected by cylindrospermopsin [PMID 23726867]; cytarabine [PMID 19194470]; diclofenac [PMID 24752500]; dioxygen [PMID 25030372, 26516004, 28472268]; disodium selenite [PMID 10344722, 18175754]; doxorubicin [PMID 10344722, 17351394, 24902966, 27181935, 34783124, 36634904]; endosulfan [PMID 26159488]; entinostat [PMID 34665271]; fenthion [PMID 33221015]; fulvestrant [PMID 19016759]; gallic acid [PMID 34408198]; genistein [PMID 16474171]; geraniol [PMID 27683099]; ginsenoside Rg1 [PMID 34783124]; hydrogen peroxide [PMID 33847444]; irinotecan [PMID 21221710]; leflunomide [PMID 28988120, 29427785]; lucanthone [PMID 21148553]; menadione [PMID 20044591]; methapyrilene [PMID 30157460]; methyl methanesulfonate [PMID 23649840]; methylarsonous acid [PMID 24625837]; mitomycin C [PMID 21810436]; myristicin [PMID 24792648]; nickel atom [PMID 25583101].
RAD51 is affected by nickel dichloride [PMID 28472268]; ochratoxin A [PMID 24525463]; olaparib [PMID 29567272]; paracetamol [PMID 22230336, 33387578]; perfluorooctanoic acid [PMID 36326898]; phenethyl isothiocyanate [PMID 26678675]; phytoestrogen [PMID 18310284]; polychlorobiphenyl [PMID 16474171]; potassium chromate [PMID 22079256, 22714537]; prodigiosin [PMID 22579953]; quizartinib [PMID 34665271]; romidepsin [PMID 34665271]; rotenone [PMID 18191903]; sirolimus [PMID 19016759]; sodium arsenite [PMID 29301061, 34032870, 37682722]; sunitinib [PMID 31533062]; terbufos [PMID 33221015]; testosterone [PMID 21592394, 33359661]; tetrachloro-1,4-benzoquinone [PMID 27989139]; trichostatin A [PMID 23770000]; troglitazone [PMID 19140230]; urethane [PMID 28818685]; valproic acid [PMID 20585447, 24913804]; vorinostat [PMID 20646843].
RAD51 is in a complex with BRD4; TP53 [PMID 15064730].